mannitol dehydrogenase
Rhea reaction RHEA:15029

Enzyme classification: EC 1.1.1.255, mannitol dehydrogenase
Equation: D-mannitol + NAD(+) = D-mannose + NADH + H(+)
Left side:
- D-mannitol: CHEBI:16899; formula C6H14O6, charge 0; SMILES OC[C@@H](O)[C@@H](O)[C@H](O)[C@H](O)CO
- NAD(+) [NAD(1−)]: CHEBI:57540; formula C21H26N7O14P2, charge -1; SMILES NC(=O)c1ccc[n+]([C@@H]2O[C@H](COP(=O)([O-])OP(=O)([O-])OC[C@H]3O[C@@H](n4cnc5c(N)ncnc54)[C@H](O)[C@@H]3O)[C@@H](O)[C@H]2O)c1
Right side:
- D-mannose [D-mannopyranose]: CHEBI:4208; formula C6H12O6, charge 0; SMILES OC[C@H]1OC(O)[C@@H](O)[C@@H](O)[C@@H]1O
- NADH [NADH(2−)]: CHEBI:57945; formula C21H27N7O14P2, charge -2; SMILES NC(=O)C1=CN([C@@H]2O[C@H](COP(=O)([O-])OP(=O)([O-])OC[C@H]3O[C@@H](n4cnc5c(N)ncnc54)[C@H](O)[C@@H]3O)[C@@H](O)[C@H]2O)C=CC1
- H(+) [hydron]: CHEBI:15378; formula H, charge 1; SMILES [H+]
Reaction SMILES (left to right): OC[C@@H](O)[C@@H](O)[C@H](O)[C@H](O)CO.NC(=O)C1=CC=C[N+]([C@@H]2O[C@H](COP(=O)([O-])OP(=O)([O-])OC[C@H]3O[C@@H](N4C=NC5=C4N=CN=C5N)[C@H](O)[C@@H]3O)[C@@H](O)[C@H]2O)=C1>>OC[C@H]1OC(O)[C@@H](O)[C@@H](O)[C@@H]1O.NC(=O)C1=CN([C@@H]2O[C@H](COP(=O)([O-])OP(=O)([O-])OC[C@H]3O[C@@H](N4C=NC5=C4N=CN=C5N)[C@H](O)[C@@H]3O)[C@@H](O)[C@H]2O)C=CC1.[H+]
Status: approved, chemically balanced.
Gene Ontology function: GO:0046029 mannitol dehydrogenase activity
Cross-references: MetaCyc 1.1.1.255-RXN; KEGG R07135

Enzymes curated in Swiss-Prot (7 proteins, 6 organisms):
- Apium graveolens (Celery): MTD, Mannitol dehydrogenase (Q38707)
- Fragaria ananassa (Strawberry) (Fragaria chiloensis x Fragaria virginiana): CAD, Probable mannitol dehydrogenase (Q9ZRF1)
- Medicago sativa (Alfalfa): CAD1, Probable mannitol dehydrogenase (O82515)
- Mesembryanthemum crystallinum (Common ice plant) (Cryophytum crystallinum): ELI3, Probable mannitol dehydrogenase (P93257)
- Petroselinum crispum (Parsley) (Petroselinum hortense): ELI3, Mannitol dehydrogenase (P42754)
- Stylosanthes humilis (Townsville stylo) (Astyposanthes humilis): CAD1, Probable mannitol dehydrogenase 1 (Q43137); CAD3, Probable mannitol dehydrogenase 3 (Q43138)

Literature: PMID:7638158, PMID:1416989, PMID:7630943
